# Lipase 3 (TGL3, YMR313C, UniProt P40308); also called Triacylglycerol lipase 3 (part 2 of 3)

Organism: Saccharomyces cerevisiae S288C

## Reactions
TG(10:0/18:0/25:0) + water => hydron + Fatty Acid + DG(10:0/25:0/0:0)
TG(12:0/12:0/29:0) + water => hydron + Fatty Acid + DG(12:0/12:0/0:0)
TG(12:0/14:0/27:0) + water => hydron + Fatty Acid + DG(12:0/14:0/0:0)
TG(12:0/15:0/26:0) + water => hydron + Fatty Acid + DG(12:0/26:0/0:0)
TG(12:0/16:0/25:0) + water => hydron + Fatty Acid + DG(12:0/16:0/0:0)
TG(14:0/14:0/25:0) + water => hydron + Fatty Acid + DG(14:0/14:0/0:0)
TG(14:0/15:0/24:0) + water => hydron + Fatty Acid + DG(14:0/24:0/0:0)
TG(15:0/16:0/22:0) + water => hydron + Fatty Acid + DG(15:0/22:0/0:0)
TG(15:0/18:0/20:0) + water => hydron + Fatty Acid + DG(15:0/20:0/0:0)
TG(10:0/14:0/30:0) + water => hydron + Fatty Acid + DG(10:0/30:0/0:0)
TG(10:0/15:0/29:0) + water => hydron + Fatty Acid + DG(10:0/15:0/0:0)
TG(10:0/16:0/28:0) + water => hydron + Fatty Acid + DG(10:0/28:0/0:0)
TG(10:0/18:0/26:0) + water => hydron + Fatty Acid + DG(10:0/26:0/0:0)
TG(10:0/20:0/24:0) + water => hydron + Fatty Acid + DG(10:0/24:0/0:0)
TG(10:0/22:0/22:0) + water => hydron + Fatty Acid + DG(10:0/22:0/0:0)
TG(12:0/12:0/30:0) + water => hydron + Fatty Acid + DG(12:0/30:0/0:0)
TG(12:0/14:0/28:0) + water => hydron + Fatty Acid + DG(12:0/28:0/0:0)
TG(12:0/15:0/27:0) + water => hydron + Fatty Acid + DG(12:0/15:0/0:0)
TG(12:0/16:0/26:0) + water => hydron + Fatty Acid + DG(12:0/26:0/0:0)
TG(12:0/18:0/24:0) + water => hydron + Fatty Acid + DG(12:0/24:0/0:0)
TG(12:0/20:0/22:0) + water => hydron + Fatty Acid + DG(12:0/22:0/0:0)
TG(14:0/14:0/26:0) + water => hydron + Fatty Acid + DG(14:0/26:0/0:0)
TG(14:0/15:0/25:0) + water => hydron + Fatty Acid + DG(14:0/15:0/0:0)
TG(14:0/16:0/24:0) + water => hydron + Fatty Acid + DG(14:0/24:0/0:0)
TG(14:0/18:0/22:0) + water => hydron + Fatty Acid + DG(14:0/22:0/0:0)
TG(14:0/20:0/20:0) + water => hydron + Fatty Acid + DG(14:0/20:0/0:0)
TG(15:0/15:0/24:0) + water => hydron + Fatty Acid + DG(15:0/24:0/0:0)
TG(16:0/16:0/22:0) + water => hydron + Fatty Acid + DG(16:0/22:0/0:0)
TG(16:0/18:0/20:0) + water => hydron + Fatty Acid + DG(16:0/20:0/0:0)
TG(18:0/18:0/18:0) + water => hydron + Fatty Acid + DG(18:0/18:0/0:0)
TG(10:0/15:0/30:0) + water => hydron + Fatty Acid + DG(10:0/30:0/0:0)
TG(10:0/16:0/29:0) + water => hydron + Fatty Acid + DG(10:0/16:0/0:0)
TG(10:0/18:0/27:0) + water => hydron + Fatty Acid + DG(10:0/18:0/0:0)
TG(10:0/20:0/25:0) + water => hydron + Fatty Acid + DG(10:0/25:0/0:0)
TG(12:0/14:0/29:0) + water => hydron + Fatty Acid + DG(12:0/14:0/0:0)
TG(12:0/15:0/28:0) + water => hydron + Fatty Acid + DG(12:0/28:0/0:0)
TG(12:0/16:0/27:0) + water => hydron + Fatty Acid + DG(12:0/16:0/0:0)
TG(12:0/18:0/25:0) + water => hydron + Fatty Acid + DG(12:0/18:0/0:0)
TG(14:0/14:0/27:0) + water => hydron + Fatty Acid + DG(14:0/14:0/0:0)
TG(14:0/15:0/26:0) + water => hydron + Fatty Acid + DG(14:0/26:0/0:0)
TG(14:0/16:0/25:0) + water => hydron + Fatty Acid + DG(14:0/16:0/0:0)
TG(15:0/15:0/25:0) + water => hydron + Fatty Acid + DG(15:0/25:0/0:0)
TG(15:0/16:0/24:0) + water => hydron + Fatty Acid + DG(15:0/24:0/0:0)
TG(15:0/18:0/22:0) + water => hydron + Fatty Acid + DG(15:0/22:0/0:0)
TG(15:0/20:0/20:0) + water => hydron + Fatty Acid + DG(15:0/20:0/0:0)
TG(10:0/16:0/30:0) + water => hydron + Fatty Acid + DG(10:0/30:0/0:0)
TG(10:0/18:0/28:0) + water => hydron + Fatty Acid + DG(10:0/28:0/0:0)
TG(10:0/20:0/26:0) + water => hydron + Fatty Acid + DG(10:0/26:0/0:0)
TG(10:0/22:0/24:0) + water => hydron + Fatty Acid + DG(10:0/24:0/0:0)
TG(12:0/14:0/30:0) + water => hydron + Fatty Acid + DG(12:0/30:0/0:0)
TG(12:0/15:0/29:0) + water => hydron + Fatty Acid + DG(12:0/15:0/0:0)
TG(12:0/16:0/28:0) + water => hydron + Fatty Acid + DG(12:0/28:0/0:0)
TG(12:0/18:0/26:0) + water => hydron + Fatty Acid + DG(12:0/26:0/0:0)
TG(12:0/20:0/24:0) + water => hydron + Fatty Acid + DG(12:0/24:0/0:0)
TG(12:0/22:0/22:0) + water => hydron + Fatty Acid + DG(12:0/22:0/0:0)
TG(14:0/14:0/28:0) + water => hydron + Fatty Acid + DG(14:0/28:0/0:0)
TG(14:0/15:0/27:0) + water => hydron + Fatty Acid + DG(14:0/15:0/0:0)
TG(14:0/16:0/26:0) + water => hydron + Fatty Acid + DG(14:0/26:0/0:0)
TG(14:0/18:0/24:0) + water => hydron + Fatty Acid + DG(14:0/24:0/0:0)
TG(14:0/20:0/22:0) + water => hydron + Fatty Acid + DG(14:0/22:0/0:0)
TG(15:0/15:0/26:0) + water => hydron + Fatty Acid + DG(15:0/26:0/0:0)
TG(15:0/16:0/25:0) + water => hydron + Fatty Acid + DG(15:0/25:0/0:0)
TG(16:0/16:0/24:0) + water => hydron + Fatty Acid + DG(16:0/24:0/0:0)
TG(16:0/18:0/22:0) + water => hydron + Fatty Acid + DG(16:0/22:0/0:0)
TG(16:0/20:0/20:0) + water => hydron + Fatty Acid + DG(16:0/20:0/0:0)
TG(18:0/18:0/20:0) + water => hydron + Fatty Acid + DG(18:0/20:0/0:0)
TG(10:0/18:0/29:0) + water => hydron + Fatty Acid + DG(10:0/18:0/0:0)
TG(10:0/20:0/27:0) + water => hydron + Fatty Acid + DG(10:0/20:0/0:0)
TG(10:0/22:0/25:0) + water => hydron + Fatty Acid + DG(10:0/25:0/0:0)
TG(12:0/15:0/30:0) + water => hydron + Fatty Acid + DG(12:0/30:0/0:0)
TG(12:0/16:0/29:0) + water => hydron + Fatty Acid + DG(12:0/16:0/0:0)
TG(12:0/18:0/27:0) + water => hydron + Fatty Acid + DG(12:0/18:0/0:0)
TG(12:0/20:0/25:0) + water => hydron + Fatty Acid + DG(12:0/20:0/0:0)
TG(14:0/14:0/29:0) + water => hydron + Fatty Acid + DG(14:0/14:0/0:0)
TG(14:0/15:0/28:0) + water => hydron + Fatty Acid + DG(14:0/28:0/0:0)
TG(14:0/16:0/27:0) + water => hydron + Fatty Acid + DG(14:0/16:0/0:0)
TG(14:0/18:0/25:0) + water => hydron + Fatty Acid + DG(14:0/18:0/0:0)
TG(15:0/15:0/27:0) + water => hydron + Fatty Acid + DG(15:0/27:0/0:0)
TG(15:0/16:0/26:0) + water => hydron + Fatty Acid + DG(15:0/26:0/0:0)
TG(15:0/18:0/24:0) + water => hydron + Fatty Acid + DG(15:0/24:0/0:0)
TG(15:0/20:0/22:0) + water => hydron + Fatty Acid + DG(15:0/22:0/0:0)
TG(16:0/16:0/25:0) + water => hydron + Fatty Acid + DG(16:0/25:0/0:0)
DG(16:0/16:0/0:0) + water => hydron + Palmitic acid + MG(16:0/0:0/0:0)
DG(10:0/10:0/0:0) + water => hydron + Palmitic acid + MG(10:0/0:0/0:0)
DG(10:0/12:0/0:0) + water => hydron + Palmitic acid + MG(10:0/0:0/0:0)
DG(10:0/14:0/0:0) + water => hydron + Palmitic acid + MG(10:0/0:0/0:0)
DG(10:0/12:0/0:0) + water => hydron + Palmitic acid + MG(12:0/0:0/0:0)
DG(10:0/14:1(9Z)/0:0) + water => hydron + Palmitic acid + MG(10:0/0:0/0:0)
DG(10:0/16:0/0:0) + water => hydron + Palmitic acid + MG(10:0/0:0/0:0)
DG(10:0/14:0/0:0) + water => hydron + Palmitic acid + MG(12:0/0:0/0:0)
DG(12:0/12:0/0:0) + water => hydron + Palmitic acid + MG(12:0/0:0/0:0)
DG(10:0/16:1(9Z)/0:0) + water => hydron + Palmitic acid + MG(10:0/0:0/0:0)
DG(10:0/14:1(9Z)/0:0) + water => hydron + Palmitic acid + MG(12:0/0:0/0:0)
DG(10:0/18:0/0:0) + water => hydron + Palmitic acid + MG(10:0/0:0/0:0)
DG(10:0/16:0/0:0) + water => hydron + Palmitic acid + MG(12:0/0:0/0:0)
DG(10:0/14:0/0:0) + water => hydron + Palmitic acid + MG(14:0/0:0/0:0)
DG(12:0/14:0/0:0) + water => hydron + Palmitic acid + MG(12:0/0:0/0:0)
DG(10:0/18:1(9Z)/0:0) + water => hydron + Palmitic acid + MG(10:0/0:0/0:0)
DG(10:0/16:1(9Z)/0:0) + water => hydron + Palmitic acid + MG(12:0/0:0/0:0)
DG(10:0/14:1(9Z)/0:0) + water => hydron + Palmitic acid + MG(14:0/0:0/0:0)
DG(12:0/14:1(9Z)/0:0) + water => hydron + Palmitic acid + MG(12:0/0:0/0:0)
DG(10:0/20:0/0:0) + water => hydron + Palmitic acid + MG(10:0/0:0/0:0)
DG(10:0/18:0/0:0) + water => hydron + Palmitic acid + MG(12:0/0:0/0:0)
DG(10:0/16:0/0:0) + water => hydron + Palmitic acid + MG(14:0/0:0/0:0)
DG(10:0/15:0/0:0) + water => hydron + Palmitic acid + MG(15:0/0:0/0:0)
DG(12:0/16:0/0:0) + water => hydron + Palmitic acid + MG(12:0/0:0/0:0)
DG(12:0/14:0/0:0) + water => hydron + Palmitic acid + MG(14:0/0:0/0:0)
DG(10:0/20:1(13Z)/0:0) + water => hydron + Palmitic acid + MG(10:0/0:0/0:0)
DG(10:0/18:1(9Z)/0:0) + water => hydron + Palmitic acid + MG(12:0/0:0/0:0)
DG(10:0/16:1(9Z)/0:0) + water => hydron + Palmitic acid + MG(14:0/0:0/0:0)
DG(10:0/16:0/0:0) + water => hydron + Palmitic acid + MG(14:1(9Z)/0:0/0:0)
DG(10:0/15:1(9Z)/0:0) + water => hydron + Palmitic acid + MG(15:0/0:0/0:0)
DG(12:0/16:1(9Z)/0:0) + water => hydron + Palmitic acid + MG(12:0/0:0/0:0)
DG(12:0/14:1(9Z)/0:0) + water => hydron + Palmitic acid + MG(14:0/0:0/0:0)
DG(10:0/16:1(9Z)/0:0) + water => hydron + Palmitic acid + MG(14:1(9Z)/0:0/0:0)
DG(10:0/15:1(9Z)/0:0) + water => hydron + Palmitic acid + MG(16:0/0:0/0:0)
DG(12:0/14:1(9Z)/0:0) + water => hydron + Palmitic acid + MG(14:1(9Z)/0:0/0:0)
DG(10:0/22:0/0:0) + water => hydron + Palmitic acid + MG(10:0/0:0/0:0)
DG(10:0/20:0/0:0) + water => hydron + Palmitic acid + MG(12:0/0:0/0:0)
DG(10:0/18:0/0:0) + water => hydron + Palmitic acid + MG(14:0/0:0/0:0)
DG(10:0/16:0/0:0) + water => hydron + Palmitic acid + MG(16:0/0:0/0:0)
DG(12:0/18:0/0:0) + water => hydron + Palmitic acid + MG(12:0/0:0/0:0)
DG(12:0/16:0/0:0) + water => hydron + Palmitic acid + MG(14:0/0:0/0:0)
DG(12:0/15:0/0:0) + water => hydron + Palmitic acid + MG(15:0/0:0/0:0)
DG(14:0/14:0/0:0) + water => hydron + Palmitic acid + MG(14:0/0:0/0:0)
DG(16:0/16:0/0:0) + water => hydron + Palmitic acid + MG(10:0/0:0/0:0)
DG(10:0/20:1(13Z)/0:0) + water => hydron + Palmitic acid + MG(12:0/0:0/0:0)
DG(10:0/18:1(9Z)/0:0) + water => hydron + Palmitic acid + MG(14:0/0:0/0:0)
DG(10:0/18:0/0:0) + water => hydron + Palmitic acid + MG(14:1(9Z)/0:0/0:0)
DG(10:0/16:1(9Z)/0:0) + water => hydron + Palmitic acid + MG(16:0/0:0/0:0)
DG(12:0/18:1(9Z)/0:0) + water => hydron + Palmitic acid + MG(12:0/0:0/0:0)
DG(12:0/16:1(9Z)/0:0) + water => hydron + Palmitic acid + MG(14:0/0:0/0:0)
DG(12:0/16:0/0:0) + water => hydron + Palmitic acid + MG(14:1(9Z)/0:0/0:0)
DG(12:0/15:1(9Z)/0:0) + water => hydron + Palmitic acid + MG(15:0/0:0/0:0)
DG(10:0/10:0/0:0) + water => hydron + Palmitic acid + MG(22:1(13Z)/0:0/0:0)
DG(14:0/14:1(9Z)/0:0) + water => hydron + Palmitic acid + MG(14:0/0:0/0:0)
DG(10:0/18:1(9Z)/0:0) + water => hydron + Palmitic acid + MG(14:1(9Z)/0:0/0:0)
DG(10:0/16:1(9Z)/0:0) + water => hydron + Palmitic acid + MG(16:1(9Z)/0:0/0:0)
DG(12:0/16:1(9Z)/0:0) + water => hydron + Palmitic acid + MG(14:1(9Z)/0:0/0:0)
DG(12:0/15:1(9Z)/0:0) + water => hydron + Palmitic acid + MG(16:0/0:0/0:0)
DG(14:0/14:1(9Z)/0:0) + water => hydron + Palmitic acid + MG(14:1(9Z)/0:0/0:0)
DG(14:1(9Z)/14:1(9Z)/0:0) + water => hydron + Palmitic acid + MG(14:1(9Z)/0:0/0:0)
DG(10:0/18:0/0:0) + water => hydron + Palmitic acid + MG(15:0/0:0/0:0)
DG(12:0/16:0/0:0) + water => hydron + Palmitic acid + MG(15:0/0:0/0:0)
DG(14:0/15:0/0:0) + water => hydron + Palmitic acid + MG(14:0/0:0/0:0)
DG(10:0/23:1(9Z)/0:0) + water => hydron + Palmitic acid + MG(10:0/0:0/0:0)
DG(10:0/18:1(9Z)/0:0) + water => hydron + Palmitic acid + MG(15:0/0:0/0:0)
DG(10:0/15:1(9Z)/0:0) + water => hydron + Palmitic acid + MG(18:0/0:0/0:0)
DG(12:0/16:1(9Z)/0:0) + water => hydron + Palmitic acid + MG(15:0/0:0/0:0)
DG(14:0/15:1(9Z)/0:0) + water => hydron + Palmitic acid + MG(14:0/0:0/0:0)
DG(14:0/15:0/0:0) + water => hydron + Palmitic acid + MG(14:1(9Z)/0:0/0:0)
DG(10:0/15:1(9Z)/0:0) + water => hydron + Palmitic acid + MG(18:1(9Z)/0:0/0:0)
DG(12:0/15:1(9Z)/0:0) + water => hydron + Palmitic acid + MG(16:1(9Z)/0:0/0:0)
DG(14:0/15:1(9Z)/0:0) + water => hydron + Palmitic acid + MG(14:1(9Z)/0:0/0:0)
DG(14:1(9Z)/15:0/0:0) + water => hydron + Palmitic acid + MG(14:1(9Z)/0:0/0:0)
DG(10:0/24:0/0:0) + water => hydron + Palmitic acid + MG(10:0/0:0/0:0)
DG(10:0/22:0/0:0) + water => hydron + Palmitic acid + MG(12:0/0:0/0:0)
DG(10:0/20:0/0:0) + water => hydron + Palmitic acid + MG(14:0/0:0/0:0)
DG(10:0/18:0/0:0) + water => hydron + Palmitic acid + MG(16:0/0:0/0:0)
DG(12:0/20:0/0:0) + water => hydron + Palmitic acid + MG(12:0/0:0/0:0)
DG(12:0/18:0/0:0) + water => hydron + Palmitic acid + MG(14:0/0:0/0:0)
DG(12:0/16:0/0:0) + water => hydron + Palmitic acid + MG(16:0/0:0/0:0)
DG(14:0/16:0/0:0) + water => hydron + Palmitic acid + MG(14:0/0:0/0:0)
DG(14:0/15:0/0:0) + water => hydron + Palmitic acid + MG(15:0/0:0/0:0)
DG(10:0/10:0/0:0) + water => hydron + Palmitic acid + MG(24:1(15Z)/0:0/0:0)
DG(10:0/12:0/0:0) + water => hydron + Palmitic acid + MG(22:1(13Z)/0:0/0:0)
DG(10:0/20:1(13Z)/0:0) + water => hydron + Palmitic acid + MG(14:0/0:0/0:0)
DG(10:0/20:0/0:0) + water => hydron + Palmitic acid + MG(14:1(9Z)/0:0/0:0)
DG(10:0/18:1(9Z)/0:0) + water => hydron + Palmitic acid + MG(16:0/0:0/0:0)
DG(10:0/18:0/0:0) + water => hydron + Palmitic acid + MG(16:1(9Z)/0:0/0:0)
DG(12:0/20:1(13Z)/0:0) + water => hydron + Palmitic acid + MG(12:0/0:0/0:0)
DG(12:0/18:1(9Z)/0:0) + water => hydron + Palmitic acid + MG(14:0/0:0/0:0)
DG(12:0/18:0/0:0) + water => hydron + Palmitic acid + MG(14:1(9Z)/0:0/0:0)
DG(12:0/16:1(9Z)/0:0) + water => hydron + Palmitic acid + MG(16:0/0:0/0:0)
DG(14:0/16:1(9Z)/0:0) + water => hydron + Palmitic acid + MG(14:0/0:0/0:0)
DG(14:0/16:0/0:0) + water => hydron + Palmitic acid + MG(14:1(9Z)/0:0/0:0)
DG(14:0/15:1(9Z)/0:0) + water => hydron + Palmitic acid + MG(15:0/0:0/0:0)
DG(14:1(9Z)/15:0/0:0) + water => hydron + Palmitic acid + MG(15:0/0:0/0:0)
DG(10:0/20:1(13Z)/0:0) + water => hydron + Palmitic acid + MG(14:1(9Z)/0:0/0:0)
DG(10:0/18:1(9Z)/0:0) + water => hydron + Palmitic acid + MG(16:1(9Z)/0:0/0:0)
DG(12:0/18:1(9Z)/0:0) + water => hydron + Palmitic acid + MG(14:1(9Z)/0:0/0:0)
DG(12:0/16:1(9Z)/0:0) + water => hydron + Palmitic acid + MG(16:1(9Z)/0:0/0:0)
DG(14:0/16:1(9Z)/0:0) + water => hydron + Palmitic acid + MG(14:1(9Z)/0:0/0:0)
DG(14:0/15:1(9Z)/0:0) + water => hydron + Palmitic acid + MG(16:0/0:0/0:0)
DG(14:1(9Z)/16:0/0:0) + water => hydron + Palmitic acid + MG(14:1(9Z)/0:0/0:0)
DG(14:1(9Z)/15:1(9Z)/0:0) + water => hydron + Palmitic acid + MG(15:0/0:0/0:0)
DG(10:0/25:0/0:0) + water => hydron + Palmitic acid + MG(10:0/0:0/0:0)
DG(10:0/20:0/0:0) + water => hydron + Palmitic acid + MG(15:0/0:0/0:0)
DG(12:0/18:0/0:0) + water => hydron + Palmitic acid + MG(15:0/0:0/0:0)
DG(14:0/16:0/0:0) + water => hydron + Palmitic acid + MG(15:0/0:0/0:0)
DG(15:0/15:0/0:0) + water => hydron + Palmitic acid + MG(15:0/0:0/0:0)
DG(10:0/10:0/0:0) + water => hydron + Palmitic acid + MG(16:0/0:0/0:0)
DG(10:0/23:1(9Z)/0:0) + water => hydron + Palmitic acid + MG(12:0/0:0/0:0)
DG(10:0/20:1(13Z)/0:0) + water => hydron + Palmitic acid + MG(15:0/0:0/0:0)
DG(10:0/15:1(9Z)/0:0) + water => hydron + Palmitic acid + MG(20:0/0:0/0:0)
DG(12:0/18:1(9Z)/0:0) + water => hydron + Palmitic acid + MG(15:0/0:0/0:0)
DG(12:0/15:1(9Z)/0:0) + water => hydron + Palmitic acid + MG(18:0/0:0/0:0)
DG(14:0/16:1(9Z)/0:0) + water => hydron + Palmitic acid + MG(15:0/0:0/0:0)
DG(14:1(9Z)/16:0/0:0) + water => hydron + Palmitic acid + MG(15:0/0:0/0:0)
DG(15:0/15:1(9Z)/0:0) + water => hydron + Palmitic acid + MG(15:0/0:0/0:0)
DG(12:0/15:1(9Z)/0:0) + water => hydron + Palmitic acid + MG(18:1(9Z)/0:0/0:0)
DG(14:0/15:1(9Z)/0:0) + water => hydron + Palmitic acid + MG(16:1(9Z)/0:0/0:0)
DG(14:1(9Z)/16:1(9Z)/0:0) + water => hydron + Palmitic acid + MG(15:0/0:0/0:0)
DG(14:1(9Z)/15:1(9Z)/0:0) + water => hydron + Palmitic acid + MG(16:0/0:0/0:0)
DG(15:0/15:1(9Z)/0:0) + water => hydron + Palmitic acid + MG(16:0/0:0/0:0)
DG(14:1(9Z)/15:1(9Z)/0:0) + water => hydron + Palmitic acid + MG(16:1(9Z)/0:0/0:0)
DG(15:1(9Z)/15:1(9Z)/0:0) + water => hydron + Palmitic acid + MG(16:0/0:0/0:0)
DG(10:0/26:0/0:0) + water => hydron + Palmitic acid + MG(10:0/0:0/0:0)
DG(10:0/24:0/0:0) + water => hydron + Palmitic acid + MG(12:0/0:0/0:0)
DG(10:0/22:0/0:0) + water => hydron + Palmitic acid + MG(14:0/0:0/0:0)
DG(10:0/20:0/0:0) + water => hydron + Palmitic acid + MG(16:0/0:0/0:0)
DG(10:0/18:0/0:0) + water => hydron + Palmitic acid + MG(18:0/0:0/0:0)
DG(12:0/22:0/0:0) + water => hydron + Palmitic acid + MG(12:0/0:0/0:0)
DG(12:0/20:0/0:0) + water => hydron + Palmitic acid + MG(14:0/0:0/0:0)
DG(12:0/18:0/0:0) + water => hydron + Palmitic acid + MG(16:0/0:0/0:0)
DG(14:0/18:0/0:0) + water => hydron + Palmitic acid + MG(14:0/0:0/0:0)
DG(14:0/16:0/0:0) + water => hydron + Palmitic acid + MG(16:0/0:0/0:0)
DG(15:0/16:0/0:0) + water => hydron + Palmitic acid + MG(15:0/0:0/0:0)
DG(10:0/12:0/0:0) + water => hydron + Palmitic acid + MG(24:1(15Z)/0:0/0:0)
DG(10:0/14:0/0:0) + water => hydron + Palmitic acid + MG(22:1(13Z)/0:0/0:0)
DG(10:0/22:0/0:0) + water => hydron + Palmitic acid + MG(14:1(9Z)/0:0/0:0)
DG(10:0/20:1(13Z)/0:0) + water => hydron + Palmitic acid + MG(16:0/0:0/0:0)
DG(10:0/20:0/0:0) + water => hydron + Palmitic acid + MG(16:1(9Z)/0:0/0:0)
DG(10:0/18:1(9Z)/0:0) + water => hydron + Palmitic acid + MG(18:0/0:0/0:0)
DG(12:0/12:0/0:0) + water => hydron + Palmitic acid + MG(22:1(13Z)/0:0/0:0)
DG(12:0/20:1(13Z)/0:0) + water => hydron + Palmitic acid + MG(14:0/0:0/0:0)
DG(12:0/20:0/0:0) + water => hydron + Palmitic acid + MG(14:1(9Z)/0:0/0:0)
DG(12:0/18:1(9Z)/0:0) + water => hydron + Palmitic acid + MG(16:0/0:0/0:0)
DG(12:0/18:0/0:0) + water => hydron + Palmitic acid + MG(16:1(9Z)/0:0/0:0)
DG(14:0/18:1(9Z)/0:0) + water => hydron + Palmitic acid + MG(14:0/0:0/0:0)
DG(14:0/18:0/0:0) + water => hydron + Palmitic acid + MG(14:1(9Z)/0:0/0:0)
DG(14:0/16:1(9Z)/0:0) + water => hydron + Palmitic acid + MG(16:0/0:0/0:0)
DG(14:1(9Z)/16:0/0:0) + water => hydron + Palmitic acid + MG(16:0/0:0/0:0)
DG(15:0/16:1(9Z)/0:0) + water => hydron + Palmitic acid + MG(15:0/0:0/0:0)
DG(10:0/14:1(9Z)/0:0) + water => hydron + Palmitic acid + MG(22:1(13Z)/0:0/0:0)
DG(10:0/20:1(13Z)/0:0) + water => hydron + Palmitic acid + MG(16:1(9Z)/0:0/0:0)
DG(10:0/18:1(9Z)/0:0) + water => hydron + Palmitic acid + MG(18:1(9Z)/0:0/0:0)
DG(12:0/20:1(13Z)/0:0) + water => hydron + Palmitic acid + MG(14:1(9Z)/0:0/0:0)
DG(12:0/18:1(9Z)/0:0) + water => hydron + Palmitic acid + MG(16:1(9Z)/0:0/0:0)
DG(14:0/18:1(9Z)/0:0) + water => hydron + Palmitic acid + MG(14:1(9Z)/0:0/0:0)
DG(14:0/16:1(9Z)/0:0) + water => hydron + Palmitic acid + MG(16:1(9Z)/0:0/0:0)
DG(14:1(9Z)/18:0/0:0) + water => hydron + Palmitic acid + MG(14:1(9Z)/0:0/0:0)
DG(14:1(9Z)/16:1(9Z)/0:0) + water => hydron + Palmitic acid + MG(16:0/0:0/0:0)
DG(15:0/15:1(9Z)/0:0) + water => hydron + Palmitic acid + MG(16:1(9Z)/0:0/0:0)
DG(10:0/10:0/0:0) + water => hydron + Palmitic acid + MG(27:0/0:0/0:0)
DG(10:0/25:0/0:0) + water => hydron + Palmitic acid + MG(12:0/0:0/0:0)
DG(10:0/22:0/0:0) + water => hydron + Palmitic acid + MG(15:0/0:0/0:0)
DG(12:0/20:0/0:0) + water => hydron + Palmitic acid + MG(15:0/0:0/0:0)
DG(14:0/18:0/0:0) + water => hydron + Palmitic acid + MG(15:0/0:0/0:0)
DG(15:0/16:0/0:0) + water => hydron + Palmitic acid + MG(16:0/0:0/0:0)
DG(10:0/28:0/0:0) + water => hydron + Palmitic acid + MG(10:0/0:0/0:0)
DG(10:0/26:0/0:0) + water => hydron + Palmitic acid + MG(12:0/0:0/0:0)